Contribution of the Immune Response in the Ileum to the Development of Diarrhoea caused by Helminth Infection: Studies with the Sheep Model
Contribution of the Immune Response in the Ileum to the Development of Diarrhoea caused by Helminth Infection: Studies with the Sheep Model. Shamshad Ul Hassan, et al. Funct Integr Genomics. 2022;22(5):865-877. PMC9550700, F7

‘Inflammatory bowel disease’ KEGG pathway (Kanehisa et al. ) (a) with up-regulated genes in our study highlighted in red colour in the diarrhoea-susceptible group. (b) A category Netplot (CNET) showing the relationships among genes in the inflammatory bowel disease pathway

Candidate Homo sapiens genes, from OCR of the figure and alias matching: FOXP3, IL12RB2, IFNGR1, AN, IL21R, APC, IL18, TGFB1, IL10, IL18RAP, TLR2, IL6, IL23R, STAT3, NOD2, TBX21, IL1A, RORA, OMA1, NEAT1, GATA3, IL24, IL1B, IL21, IFNG, IL18R1, TH, TAL1, TNF
